Diagrammatic presentation of Huntington Disease progression and protection of neurons with phytochemicals: 6-35 CAG repeats lead to the formation of Huntingtin protein which consequently accumulates in the neurons and damage motor neurons
Neuroprotection: Targeting Multiple Pathways by Naturally Occurring Phytochemicals. Andleeb Khan, et al. Biomedicines. 2020 Aug;8(8):284. PMC7459826, F5

Diagrammatic presentation of Huntington Disease progression and protection of neurons with phytochemicals: 6-35 CAG repeats lead to the formation of Huntingtin protein which consequently accumulates in the neurons and damage motor neurons. In the early stage, damaged motor neurons result in short term memory while on a later stage, this condition changes into depression, weight loss, and many more. The studied phytochemicals generally work against free radicals and restrict the accumulation of Huntingtin protein in the cells. This inhibition further leads to neuronal survival. Resveratrol works on LC3 lipidation while protopanaxtriol and viniferin leads to the antioxidative pathway and restore the function of mitochondria to protect the neurons and stop further accumulation of Huntingtin protein in neurons.

Text mining of the figure suggests these Homo sapiens genes: MAP1LC3A, MMP9, MMP15, MMP16, MMP17, MMP19, MMP24, MMP28, MMP21, MMP1, MMP2, MMP3, MMP7, MMP8, MMP10, MMP11, MMP12, MMP13, MMP14, MMP23B, MMP20, MMP27, MMP25
